1,2-propanediol degradation in Salmonella paratyphi C (strain RKS4594)

Class: Polyol metabolism

Member: Propionate kinase, gene pduW (SPC_1657), UniProt C0Q1L8, EC 2.7.2.15
  propanoate + ATP = propanoyl phosphate + ADP [RHEA:23148]
  Location: Cytoplasm
  Evidence for the pathway: curator inference
